EC 2.5.1.123: flaviolin linalyltransferase

Reaction catalysed:
- flaviolin + (2E)-geranyl diphosphate = 3-linalylflaviolin + diphosphate
Comments:
- Isolated from the bacterium Streptomyces cinnamonensis.
- In vitro the enzyme also forms traces of 3-geranylflaviolin.
Class: Transferases (EC 2.-.-.-) > Transferring alkyl or aryl groups, other than methyl groups (EC 2.5.-.-) > Transferring alkyl or aryl groups, other than methyl groups (EC 2.5.1.-)
Rhea reactions: flaviolin + (2E)-geranyl diphosphate = 3-linalylflaviolin + diphosphate (RHEA:17449)

Swiss-Prot proteins (1 in 1 organisms):
- Streptomyces virginiae (Streptomyces cinnamonensis): fnq26 (A2AXG5)
